Organism: Homo sapiens

Regulation collected from pathway and interaction resources:
- HMGA2 (High mobility group protein HMGI-C) induces transcription of [this gene product] [ARACNe-GTEx, ExTRI, TRRUST, DoRothEA confidence D; PMID 15225648, 17426251, 22513850]
- AR (Androgen receptor) regulates transcription of [this gene product] [HTRIdb; PMID 20610535]
- NFKB1 complex induces transcription of [this gene product] [ExTRI, TRRUST; PMID 17426251]
- NFKB1 (Nuclear factor NF-kappa-B p105 subunit) induces transcription of [this gene product] [TRRUST, DoRothEA confidence D; PMID 17426251]
- NFKB1+NFKB2 complex induces transcription of [this gene product] [ExTRI, TRRUST; PMID 17426251]
- NFKB1+REL complex induces transcription of [this gene product] [ExTRI, TRRUST; PMID 17426251]
- NFKB1+RELA complex induces transcription of [this gene product] [ExTRI, TRRUST; PMID 17426251]
- NFKB1+RELB complex induces transcription of [this gene product] [ExTRI, TRRUST; PMID 17426251]
- NFKB2 complex induces transcription of [this gene product] [ExTRI, TRRUST; PMID 17426251]
- NFKB2+REL complex induces transcription of [this gene product] [ExTRI, TRRUST; PMID 17426251]
- NFKB2+RELA complex induces transcription of [this gene product] [ExTRI, TRRUST; PMID 17426251]
- NFKB2+RELB complex induces transcription of [this gene product] [ExTRI, TRRUST; PMID 17426251]
- REL complex induces transcription of [this gene product] [ExTRI, TRRUST; PMID 17426251]
- RELA complex induces transcription of [this gene product] [ExTRI, TRRUST; PMID 17426251]
- RELA (Transcription factor p65) induces transcription of [this gene product] [TRRUST, DoRothEA confidence D; PMID 17426251]
- RELA+RELB complex induces transcription of [this gene product] [ExTRI, TRRUST; PMID 17426251]
- RELB complex induces transcription of [this gene product] [ExTRI, TRRUST; PMID 17426251]
- REL+RELA complex induces transcription of [this gene product] [ExTRI, TRRUST; PMID 17426251]
- REL+RELB complex induces transcription of [this gene product] [ExTRI, TRRUST; PMID 17426251]
- hsa-let-7b-5p targets the mRNA of [this gene product] [miRTarBase; PMID 23482325, 38443392]
- Small molecules without a cited paper, each acts on [this gene product]: 3385, 41867 [CancerDrugsDB]
- Binding partners, no direction known: HNRNPD [HPRD, Lit-BM-17, SPIKE; PMID 12674497, 17145710]

Intercellular roles and location: intracellular

Target: IGF2BP2
Identifier: Q9Y6M1
Protein name: Insulin-like growth factor 2 mRNA-binding protein 2